EC 2.4.1.287: rhamnopyranosyl-N-acetylglucosaminyl-diphospho-decaprenol beta-1,3/1,4-galactofuranosyltransferase (BRENDA)
Reaction: 2 UDP-alpha-D-galactofuranose + alpha-L-rhamnopyranosyl-(1->3)-N-acetyl-alpha-D-glucosaminyl-diphospho-trans,octacis-decaprenol = 2 UDP + beta-D-galactofuranosyl-(1->5)-beta-D-galactofuranosyl-(1->4)-alpha-L-rhamnopyranosyl-(1->3)-N-acetyl-alpha-D-glucosaminyl-diphospho-trans,octacis-decaprenol
Class: Transferases > Glycosyltransferases > Hexosyltransferases
Synonyms: arabinogalactan galactofuranosyl transferase 1, galactofuranosyl transferase 1, galactosyl transferase, GalTr, GlfT1, Rv3782

Mikusova, K.; Belanova, M.; Kordulakova, J.; Honda, K.; McNeil, M.; Mahapatra, S.; Crick, D.; Brennan, P. Identification of a novel galactosyl transferase involved in biosynthesis of the mycobacterial cell wall (2006), J. Bacteriol., 188, 6592-6598.
Organisms: Mycobacterium tuberculosis, Mycobacterium tuberculosis H37Rv
Substrates and products: the bifunctional enzyme is responsible for the initial synthesis of C50-P-P-GlcNAc-Rha-Galf, followed by immediate conversion to C50-P-P-GlcNAc-Rha-Galf-Galf [Mycobacterium tuberculosis, Mycobacterium tuberculosis H37Rv]; UDP-alpha-D-galactofuranose + alpha-L-rhamnopyranosyl-(1->3)-N-acetyl-alpha-D-glucosaminyl-diphospho-trans,octacis-decaprenol -> UDP + beta-D-galactofuranosyl-(1->5)-beta-D-galactofuranosyl-(1->4)-alpha-L-rhamnopyranosyl-(1->3)-N-acetyl-alpha-D-glucosaminyl-diphospho-trans,octacis-decaprenol [Mycobacterium tuberculosis, Mycobacterium tuberculosis H37Rv]
Function: physiological function (the enzyme is involved in biosynthesis of the mycobacterial cell wall) [Mycobacterium tuberculosis]
Localisation: cell wall [Mycobacterium tuberculosis]; membrane [Mycobacterium tuberculosis]
Subunits: x * 33863, calculated from amino acid sequence [Mycobacterium tuberculosis]
Molecular weight: 33863 Da (x * 33863, calculated from amino acid sequence) [Mycobacterium tuberculosis]
Cloning: expressed in Mycobacterium smegmatis mc2155 cells [Mycobacterium tuberculosis]
Purification: Talon resin column chromatography [Mycobacterium tuberculosis]
Names used: galactosyl transferase [Mycobacterium tuberculosis]; GalTr [Mycobacterium tuberculosis]; Rv3782 [Mycobacterium tuberculosis]

Belanova, M.; Dianiskova, P.; Brennan, P.J.; Completo, G.C.; Rose, N.L.; Lowary, T.L.; Mikusova, K. Galactosyl transferases in mycobacterial cell wall synthesis (2008), J. Bacteriol., 190, 1141-1145.
Organisms: Mycolicibacterium smegmatis
Substrates and products: the enzyme harbors dual beta-(1->4) and beta-(1->5) galactofuranose transferase activities. The enzyme cannot catalyze subsequent galactan chain extension. Gal-Gal-Gal-Rha-GlcNAc-P-P-decaprenol is not a substrate; UDP-alpha-D-galactofuranose + alpha-L-rhamnopyranosyl-(1->3)-N-acetyl-alpha-D-glucosaminyl-diphospho-trans,octacis-decaprenol -> UDP + beta-D-galactofuranosyl-(1->5)-beta-D-galactofuranosyl-(1->4)-alpha-L-rhamnopyranosyl-(1->3)-N-acetyl-alpha-D-glucosaminyl-diphospho-trans,octacis-decaprenol
Function: metabolism (the enzyme is involved in the initial steps of galactan formation gand initiates galactan synthesis on the C50-P-P-GlcNAc-Rha acceptor)
Cloning: expressed in Escherichia coli BL21(DE3) cells
Names used: galactofuranosyl transferase 1; GlfT1

Martinez Farias, M.A.; Kincaid, V.A.; Annamalai, V.R.; Kiessling, L.L. Isoprenoid phosphonophosphates as glycosyltransferase acceptor substrates (2014), J. Am. Chem. Soc., 136, 8492-8495.
Organisms: Mycobacterium tuberculosis, Mycobacterium tuberculosis ATCC 25618
Protein: glfT1 (P9WMX3) [Mycobacterium tuberculosis, Mycobacterium tuberculosis ATCC 25618]
Substrates and products: enzyme requires a substrate bearing the disaccharide L-Rha-alpha-(1,3)-D-GlcNAc. Phosphonophosphate analogues serve as effective substrates, being processed to lipid-linked oligosaccharides [Mycobacterium tuberculosis, Mycobacterium tuberculosis ATCC 25618]; UDP-alpha-D-galactofuranose + alpha-L-rhamnopyranosyl-(1-3)-N-acetyl-alpha-D-glucosaminyl-diphospho-(2Z,6Z)-farnesol -> UDP + beta-D-galactofuranosyl-(1-4)-alpha-L-rhamnopyranosyl-(1-3)-N-acetyl-alpha-D-glucosaminyl-diphospho-(2Z,6Z)-farnesol (synthetic substrate surrogate. Substitution of the farnesol group to isoprenol reduces activity by about 75%) [Mycobacterium tuberculosis, Mycobacterium tuberculosis ATCC 25618]; UDP-alpha-D-galactofuranose + alpha-L-rhamnopyranosyl-(1-3)-N-acetyl-alpha-D-glucosaminyl-diphospho-trans-octacis-decaprenol -> UDP + beta-D-galactofuranosyl-(1-4)-alpha-L-rhamnopyranosyl-(1-3)-N-acetyl-alpha-D-glucosaminyl-diphospho-trans-octacis-decaprenol [Mycobacterium tuberculosis, Mycobacterium tuberculosis ATCC 25618]
Names used: GlfT1 [Mycobacterium tuberculosis]